iECSP_1301: Folate Metabolism
Organism: Escherichia coli O157:H7 str. TW14359
9 reactions and 10 genes.

- Glycolaldehyde + H2O + NAD+ => Glycolate + 2 H+ + NADH in the cytosol. Glycolaldehyde dehydrogenase (EC 1.2.1.21), encoded by aldA.
- 5-Formyltetrahydrofolate + H+ => H2O + 5,10-Methenyltetrahydrofolate in the cytosol. Aminomethyltransferase (EC 2.1.2.10), encoded by ygfA.
- H2O + 5,10-Methenyltetrahydrofolate <=> 10-Formyltetrahydrofolate + H+ in the cytosol. Methenyltetrahydrofolate cyclohydrolase (EC 3.5.4.9, 1.5.1.15), encoded by folD.
- 10-Formyltetrahydrofolate + H2O => Formate + H+ + 5,6,7,8-Tetrahydrofolate in the cytosol. Formyltetrahydrofolate deformylase (EC 3.5.1.10), encoded by purU.
- ATP + Formate + 5,6,7,8-Tetrahydrofolate => 10-Formyltetrahydrofolate + ADP + Phosphate in the cytosol. Formate-tetrahydrofolate ligase (EC 6.3.4.3), no gene assigned.
- Glycine + NAD+ + 5,6,7,8-Tetrahydrofolate => CO2 + 5,10-Methylenetetrahydrofolate + NADH + Ammonium in the cytosol. Glycine Cleavage System (EC 1.4.4.2, 1.8.1.4, 2.1.2.10), encoded by gcvH and gcvP and gcvT and lpd.
- 5,10-Methylenetetrahydrofolate + NADP+ <=> 5,10-Methenyltetrahydrofolate + NADPH in the cytosol. Methylenetetrahydrofolate dehydrogenase (NADP) (EC 1.5.1.5), encoded by folD.
- H2O + 5,10-Methenyltetrahydrofolate => 5-Formyltetrahydrofolate + H+ in the cytosol. Tetrahydrofolate aminomethyltransferase (EC 2.1.2.10), encoded by glyA.
- 2 H+ + 5,10-Methylenetetrahydrofolate + NADH => 5-Methyltetrahydrofolate + NAD+ in the cytosol. 5,10-methylenetetrahydrofolate reductase (NADH) (EC 1.5.1.20), encoded by metF.